Thermodynamics of the reactions of mannitol dehydrogenase (EC 1.1.1.67), NIST TECRDB

D-mannitol(aq) + NAD(aq) = D-fructose(aq) + NADH(aq)
  Martinez G.; Barker H.A.; Horecker B.L.; J. Biol. Chem.; 238 1598 (1963). Method: spectrophotometry. Buffer: Tris (0.16 mol dm-3).
  - K' 0.084, T 298.15 K, pH 7.2, rating C
D-mannitol(aq) + NAD(aq) = D-fructose(aq) + NADH(aq)
  Edmundowicz J.M.; Wriston J.C. Jr.; J. Biol. Chem.; 238 3539 (1963). Method: spectrophotometry. Buffer: phosphate (0.05 mol dm-3).
  - K' 0.056, T 310.15 K, pH 8.05, rating B
D-mannitol(aq) + NADP(aq) = D-fructose(aq) + NADPH(aq)
  Noeldner P.K-M.; Coleman M.J.; Faulks R.; Oliver R.P.; Physiol. Mol. Plant Pathol.; 45 281 (1994). Method: HPLC and spectrophotometry. Buffer: Tris (0.020 mol dm-3) + HCl.
  - K' 0.0917, T 310.15 K, pH 7.5, rating B